iYali: Pentose and glucuronate interconversions
Organism: Yarrowia lipolytica
12 reactions and 13 genes.

- D-glyceraldehyde + H+ + NADPH => glycerol + NADP(+) in the cytoplasm. alcohol dehydrogenase (glycerol, NADP) (EC 1.1.1.-, 1.1.1.21), encoded by YALI0A15906g or YALI0B07117g or YALI0B21780g or YALI0C09119g or YALI0C13508g or YALI0D04092g or YALI0D07634g or YALI0E18348g or YALI0F06974g or YALI0F18590g. PMID 12210903. Reaction included due to bidirectional BLAST with S. cerevisiae gene, added by getModelFromHomology
- 2-methylbutanal + H+ + NADPH => 2-methylbutanol + NADP(+) in the cytoplasm. aldehyde dehydrogenase (2-methylbutanol, NADP) (EC 1.1.1.-, 1.1.1.2), encoded by YALI0A15906g or YALI0B07117g or YALI0B21780g or YALI0C09119g or YALI0C13508g or YALI0D04092g or YALI0E18348g or YALI0F06974g or YALI0F18590g. PMID 12210903, 12423374. Reaction included due to bidirectional BLAST with S. cerevisiae gene, added by getModelFromHomology
- H+ + L-arabinose + NADPH => L-arabinitol + NADP(+) in the cytoplasm. arabinose reductase (EC 1.1.1.-, 1.1.1.21), encoded by YALI0D07634g. Reaction included due to bidirectional BLAST with S. cerevisiae gene, added by getModelFromHomology
- D-glucitol + NAD => D-fructose + H+ + NADH in the cytoplasm. D-sorbitol dehydrogenase (D-fructose producing) (EC 1.1.1.14), encoded by YALI0E12463g. Reaction included due to orthology and bidirectional BLAST with S. cerevisiae gene, added by getModelFromHomology
- L-glucitol + NAD => H+ + L-sorbose + NADH in the cytoplasm. L-sorbitol dehydrogenase (L-sorbose-producing) (EC 1.1.1.14), encoded by YALI0E12463g. Reaction included due to orthology and bidirectional BLAST with S. cerevisiae gene, added by getModelFromHomology
- D-xylose + H+ + NADPH => NADP(+) + xylitol in the cytoplasm. xylose reductase (EC 1.1.1.-, 1.1.1.21), encoded by YALI0D07634g. Reaction included due to bidirectional BLAST with S. cerevisiae gene, added by getModelFromHomology
- NAD + xylitol => D-xylulose + H+ + NADH in the cytoplasm. xylitol dehydrogenase (D-xyulose-forming) (EC 1.1.1.9), encoded by YALI0E12463g. Reaction included due to orthology and bidirectional BLAST with S. cerevisiae gene, added by getModelFromHomology
- ATP + D-xylulose => ADP + D-xylulose 5-phosphate + H+ in the cytoplasm. xylulokinase (EC 2.7.1.17), encoded by YALI0F10923g. Reaction included due to orthology and bidirectional BLAST with S. cerevisiae gene, added by getModelFromHomology
- D-xylulose + H+ + NADH <=> D-arabinitol + NAD in the cytoplasm. arabinitol dehydrogenase (EC 1.1.1.11), no gene assigned. Manual curation from iYali4
- H2O + 2 NAD + UDP-D-glucose <=> UDP-D-glucuronate + 3 H+ + 2 NADH in the cytoplasm. UDP-glucose:NAD+ 6-oxidoreductase (EC 1.1.1.22), encoded by YALI0D02321g. Reaction curated by previous model reconstruction (iNL895, iYL619_PCP, etc.)
- ADP + D-erythrose 4-phosphate <=> erythrose + ATP in the cytoplasm. erythrose kinase, no gene assigned. Manual curation from iYali4
- erythrose + H+ + NADH <=> erythritol + NAD in the cytoplasm. erythrose reductase (EC 1.1.1.21), encoded by YALI0D07634g or YALI0F18590g or YALI0C13508g. Manual curation from iYali4